SLC4A8 (Homo sapiens): relations recorded in Recon X
The pairs below are inferred automatically from reactions and complexes. Any citations are for those, not for the pair itself.

SLC4A8 catalyses a step that follows the step catalysed by ATP1A1 [PMID 2430951, 2477373, 2559024, 2838329, 8798450, 8833915 and 14 more]; ATP1A2 [PMID 2430951, 2477373, 2559024, 2838329, 8798450, 8833915 and 14 more]; ATP1A3 [PMID 2430951, 2477373, 2559024, 2838329, 8798450, 8833915 and 14 more]; ATP1A4 [PMID 2430951, 2477373, 2559024, 2838329, 8798450, 8833915 and 14 more]; ATP1B1 [PMID 2430951, 2477373, 2559024, 2838329, 8798450, 8833915 and 14 more]; ATP1B2 [PMID 2430951, 2477373, 2559024, 2838329, 8798450, 8833915 and 14 more]; ATP1B3 [PMID 2430951, 2477373, 2559024, 2838329, 8798450, 8833915 and 14 more]; ATP1B4 [PMID 8833915, 9159180, 10456317, 14722772]; CA1 [PMID 7574487, 11101628, 11172051, 11676494, 14600151, 14722772]; CA12 [PMID 7574487, 11101628, 11172051, 11676494, 14600151, 14722772]; CA13 [PMID 7574487, 11101628, 11172051, 11676494, 14600151, 14722772]; CA2 [PMID 7574487, 11101628, 11172051, 11676494, 14600151, 14722772]; CA3 [PMID 7574487, 11101628, 11172051, 11676494, 14600151, 14722772]; CA4 [PMID 7574487, 11101628, 11172051, 11676494, 14600151, 14722772]; CA7 [PMID 7574487, 11101628, 11172051, 11676494, 14600151, 14722772]; CA9 [PMID 7574487, 11101628, 11172051, 11676494, 14600151, 14722772]; CLTRN [PMID 14722772, 15632147, 18195088, 18400692, 19184091, 19657969]; LPO [PMID 10753880, 14722772]; PRDX6 [PMID 10753880, 14722772]; RRM1 [PMID 1324004, 2206910, 12719981, 14722772, 15166008, 16956961 and 2 more]; RRM2 [PMID 1324004, 2206910, 12719981, 14722772, 15166008, 16956961 and 2 more]; RRM2B [PMID 1324004, 2206910, 12719981, 14722772, 15166008, 16956961 and 2 more]; SLC10A2 [PMID 6469982, 7592981, 8132774, 9109432, 12851823, 14722772 and 1 more]; SLC11A2 [PMID 11076394, 11076396, 14579113, 14722772]; SLC12A1 [PMID 7629105, 8640224, 10362779, 10617769, 12657561, 12739168 and 2 more].
SLC4A8 catalyses a step that follows the step catalysed by SLC12A3 [PMID 8528245, 8670281, 8812482, 10362779, 12739168, 14722772 and 1 more]; SLC12A4 [PMID 8663127, 10187864, 10347194, 10600773, 12657561, 12739168 and 2 more]; SLC12A5 [PMID 8663127, 10187864, 10347194, 10600773, 12657561, 12739168 and 2 more]; SLC12A6 [PMID 8663127, 10187864, 10347194, 10600773, 12657561, 12739168 and 2 more]; SLC12A7 [PMID 8663127, 10187864, 10347194, 10600773, 12657561, 12739168 and 2 more]; SLC13A1 [PMID 10811962, 11161786, 14722772]; SLC13A2 [PMID 8946005, 8967342, 12177002, 12445824, 14722772]; SLC13A3 [PMID 10099705, 10794676, 11076394, 11076396, 14579113, 14722772]; SLC13A4 [PMID 10535998, 14722772, 15607730]; SLC13A5 [PMID 8946005, 8967342, 12177002, 12445824, 14722772]; SLC17A1 [PMID 8815811, 12750889, 12759754, 12811560, 14722772]; SLC17A2 [PMID 8815811, 12750889, 12759754, 12811560, 14722772]; SLC17A3 [PMID 8815811, 12750889, 12759754, 12811560, 14722772]; SLC17A4 [PMID 8815811, 12750889, 12759754, 12811560, 14722772]; SLC1A1 [PMID 14530974, 14722772]; SLC1A2 [PMID 14530974, 14722772]; SLC1A4 [PMID 11824937, 14502423, 14530974, 14722772]; SLC1A5 [PMID 14530974, 14722772]; SLC1A6 [PMID 14530974, 14722772]; SLC1A7 [PMID 14530974, 14722772]; SLC20A1 [PMID 8815811, 12750889, 12759754, 12811560, 14722772]; SLC22A5 [PMID 10747860, 10891391, 10930503, 11133652, 11325958, 12719981 and 2 more]; SLC23A1 [PMID 10471399, 10556483, 10556521, 10631088, 11396616, 14722772 and 3 more]; SLC24A2 [PMID 9478004, 10484410, 10662833, 11133997, 11294880, 12379639 and 2 more]; SLC24A3 [PMID 9478004, 10484410, 10662833, 11133997, 11294880, 12379639 and 2 more].
SLC4A8 catalyses a step that follows the step catalysed by SLC25A20 [PMID 10823827, 14722772]; SLC26A1 [PMID 12759755, 14722772]; SLC26A11 [PMID 12759755, 14722772]; SLC26A2 [PMID 12759755, 14722772]; SLC26A3 [PMID 2594752, 3015590, 7506871, 7530501, 7683425, 7923606 and 13 more]; SLC26A4 [PMID 12759755, 14722772]; SLC26A7 [PMID 12759755, 14722772]; SLC26A9 [PMID 12759755, 14722772]; SLC27A2 [PMID 10479480, 12856180, 14722772, 15522816]; SLC27A3 [PMID 9878842, 12856180, 14722772, 15522816]; SLC27A4 [PMID 9878842, 12856180, 14722772, 15522816]; SLC27A5 [PMID 10479480, 12856180, 14722772, 15522816]; SLC28A2 [PMID 12856181, 14722772]; SLC28A3 [PMID 12856181, 14722772]; SLC34A2 [PMID 8815811, 12750889, 12759754, 12811560, 14722772]; SLC34A3 [PMID 8815811, 12750889, 12759754, 12811560, 14722772]; SLC38A1 [PMID 1348489, 1376926, 7534987, 8954799, 10391915, 10747860 and 10 more]; SLC38A2 [PMID 1348489, 7534987, 8954799, 10747860, 10891391, 10930503 and 8 more]; SLC38A3 [PMID 10823827, 12845534, 14722772, 18195088]; SLC38A4 [PMID 1348489, 1376926, 7534987, 8954799, 10391915, 10747860 and 10 more]; SLC38A5 [PMID 10823827, 12845534, 14722772, 18195088]; SLC3A1 [PMID 14722772, 14770310]; SLC3A2 [PMID 1348489, 1376926, 7534987, 8954799, 10391915, 10891391 and 10 more]; SLC4A1 [PMID 2594752, 3015590, 7506871, 7530501, 7683425, 7923606 and 13 more]; SLC4A2 [PMID 2594752, 3015590, 7506871, 7530501, 7683425, 7923606 and 13 more].
SLC4A8 catalyses a step that follows the step catalysed by SLC4A7 [PMID 9235899, 9651366, 10347222, 10362779, 10545938, 10978526 and 7 more]; SLC4A9 [PMID 9235899, 9651366, 10347222, 10362779, 10545938, 10978526 and 7 more]; SLC5A1 [PMID 1372904, 2490366, 7537337, 7789985, 8063771, 8559252 and 11 more]; SLC5A10 [PMID 1372904, 1415574, 7537337, 7789985, 8282810, 11133510 and 4 more]; SLC5A11 [PMID 1372904, 7537337, 7789985, 12039040, 12133831, 12748858 and 2 more]; SLC5A12 [PMID 1372904, 1415574, 7537337, 7789985, 8282810, 11133510 and 4 more]; SLC5A2 [PMID 1372904, 1415574, 7537337, 7789985, 8282810, 11133510 and 4 more]; SLC5A3 [PMID 1372904, 1415574, 2490366, 7537337, 7789985, 8063771 and 15 more]; SLC5A5 [PMID 1372904, 2490366, 7537337, 7789985, 8063771, 8559252 and 9 more]; SLC5A7 [PMID 10362779, 11027560, 11068039, 11133997, 12675135, 14722772 and 1 more]; SLC5A9 [PMID 1372904, 1415574, 7537337, 7789985, 8282810, 11133510 and 5 more]; SLC6A1 [PMID 2387399, 7874447, 10362779, 10973981, 11133997, 12719981 and 3 more]; SLC6A11 [PMID 2387399, 7874447, 10362779, 10973981, 11133997, 12719981 and 3 more]; SLC6A12 [PMID 7589472, 10358010, 10362779, 11133997, 12719981, 14722772 and 1 more]; SLC6A13 [PMID 2387399, 7874447, 10362779, 10973981, 11133997, 12719981 and 3 more]; SLC6A14 [PMID 1348489, 1376926, 7534987, 8954799, 10362779, 10391915 and 17 more]; SLC6A2 [PMID 12719981, 14722772]; SLC6A20 [PMID 14722772, 15632147, 18195088, 18400692, 19184091, 19657969]; SLC6A3 [PMID 12719981, 14722772]; SLC6A4 [PMID 7681602, 10362779, 12719981, 14722772, 17506858, 17726476 and 1 more]; SLC6A5 [PMID 8183239, 9845349, 10362779, 12719981, 14722772, 16751771 and 1 more]; SLC6A6 [PMID 1324004, 2206910, 8010975, 10362779, 12719981, 14722772 and 5 more]; SLC6A7 [PMID 7651355, 10362779, 12719981, 14722772, 18319254]; SLC6A8 [PMID 12719981, 14722772]; SLC7A1 [PMID 1348489, 1376926, 7534987, 8954799, 10391915, 10747860 and 10 more].
SLC4A8 catalyses a step that follows the step catalysed by SLC7A2 [PMID 1348489, 1376926, 7534987, 8954799, 10391915, 10747860 and 10 more]; SLC7A3 [PMID 1348489, 1376926, 7534987, 8954799, 10391915, 10747860 and 10 more]; SLC7A5 [PMID 14722772, 14770309, 14770310]; SLC7A6 [PMID 11546643, 14722772, 14770309, 14770310, 18195088]; SLC7A7 [PMID 11546643, 14722772, 14770310, 18195088]; SLC7A9 [PMID 11076394, 11076396, 12811560, 14579113, 14722772]; SLC8A2 [PMID 2484986, 11133997, 12406570, 14722772]; SLC9A1 [PMID 2536298, 2581505, 7631746, 7759094, 8199403, 8595899 and 4 more]; SLC9A2 [PMID 2536298, 2581505, 7631746, 7759094, 8199403, 8595899 and 4 more]; SLC9A3 [PMID 2536298, 2581505, 7631746, 7759094, 8199403, 8595899 and 4 more]; SLC9A4 [PMID 2536298, 2581505, 7631746, 7759094, 8199403, 8595899 and 4 more]; SLC9A7 [PMID 11279194, 14722772, 15522866]; SLC9A8 [PMID 11279194, 14722772, 15522866]; SLCO1A2 [PMID 8787677, 9007731, 9334206, 12507753, 14722772]; SLCO1B1 [PMID 9007731, 9334206, 10358072, 12507753, 14722772]; SLCO1C1 [PMID 9007731, 9334206, 12507753, 14722772]; SLCO2A1 [PMID 8787677, 9334206, 12507753, 14722772]; SLCO2B1 [PMID 9007731, 9334206, 12507753, 14722772]; SLCO3A1 [PMID 8787677, 9007731, 9334206, 12507753, 14722772]; SLCO4A1 [PMID 8787677, 9007731, 9334206, 12507753, 14722772].
SLC4A8 catalyses a step that precedes the step catalysed by ACACA [PMID 7732023, 9099716, 10362779, 10677481, 11133997, 14722772 and 10 more]; ACACB [PMID 11133997, 14722772, 20952656]; ATP1A1 [PMID 2430951, 2477373, 2559024, 2838329, 8798450, 8833915 and 14 more]; ATP1A2 [PMID 2430951, 2477373, 2559024, 2838329, 8798450, 8833915 and 14 more]; ATP1A3 [PMID 2430951, 2477373, 2559024, 2838329, 8798450, 8833915 and 14 more]; ATP1A4 [PMID 2430951, 2477373, 2559024, 2838329, 8798450, 8833915 and 14 more]; ATP1B1 [PMID 2430951, 2477373, 2559024, 2838329, 8798450, 8833915 and 14 more]; ATP1B2 [PMID 2430951, 2477373, 2559024, 2838329, 8798450, 8833915 and 14 more]; ATP1B3 [PMID 2430951, 2477373, 2559024, 2838329, 8798450, 8833915 and 14 more]; ATP1B4 [PMID 8833915, 9159180, 10456317, 14722772]; CA1 [PMID 120192, 234739, 1554744, 2169869, 3080418, 4994926 and 22 more]; CA12 [PMID 7574487, 11101628, 11172051, 11676494, 14600151, 14722772]; CA13 [PMID 120192, 234739, 1554744, 2169869, 3080418, 4994926 and 22 more]; CA2 [PMID 120192, 234739, 1554744, 2169869, 3080418, 4994926 and 21 more]; CA3 [PMID 120192, 234739, 1554744, 2169869, 3080418, 4994926 and 22 more]; CA4 [PMID 7574487, 11101628, 11133997, 11172051, 11676494, 14600151 and 1 more]; CA7 [PMID 120192, 234739, 1554744, 2169869, 3080418, 4994926 and 22 more]; CA9 [PMID 7574487, 11101628, 11133997, 11172051, 11676494, 14600151 and 1 more]; CAD [PMID 19472, 4684686, 8619816, 10362779, 11133997, 14722772 and 1 more]; CLTRN [PMID 14722772, 15632147, 18195088, 18400692, 19184091, 19657969]; LPO [PMID 10753880, 14722772]; PRDX6 [PMID 10753880, 14722772]; RRM1 [PMID 1324004, 2206910, 12719981, 14722772, 15166008, 16956961 and 2 more]; RRM2 [PMID 1324004, 2206910, 12719981, 14722772, 15166008, 16956961 and 2 more]; RRM2B [PMID 1324004, 2206910, 12719981, 14722772, 15166008, 16956961 and 2 more].
SLC4A8 catalyses a step that precedes the step catalysed by SLC10A2 [PMID 6469982, 7592981, 8132774, 9109432, 12851823, 14722772 and 1 more]; SLC11A2 [PMID 11076394, 11076396, 14579113, 14722772]; SLC12A1 [PMID 7629105, 8640224, 9355073, 9585600, 10362779, 10617769 and 4 more]; SLC12A3 [PMID 8528245, 8670281, 8812482, 10362779, 12739168, 14722772 and 3 more]; SLC12A4 [PMID 8663127, 10187864, 10347194, 10600773, 12657561, 12739168 and 2 more]; SLC12A5 [PMID 8663127, 10187864, 10347194, 10600773, 12657561, 12739168 and 2 more]; SLC12A6 [PMID 8663127, 10187864, 10347194, 10600773, 12657561, 12739168 and 2 more]; SLC12A7 [PMID 8663127, 10187864, 10347194, 10600773, 12657561, 12739168 and 2 more]; SLC13A1 [PMID 10811962, 11161786, 14722772]; SLC13A2 [PMID 8946005, 8967342, 12177002, 12445824, 14722772]; SLC13A3 [PMID 10099705, 10794676, 11076394, 11076396, 14579113, 14722772]; SLC13A4 [PMID 10535998, 14722772, 15607730]; SLC13A5 [PMID 8946005, 8967342, 12177002, 12445824, 14722772]; SLC17A1 [PMID 8815811, 12750889, 12759754, 12811560, 14722772]; SLC17A2 [PMID 8815811, 12750889, 12759754, 12811560, 14722772]; SLC17A3 [PMID 8815811, 10362779, 12750889, 12759754, 12811560, 14722772 and 2 more]; SLC17A4 [PMID 8815811, 12750889, 12759754, 12811560, 14722772]; SLC1A1 [PMID 14530974, 14722772]; SLC1A2 [PMID 14530974, 14722772]; SLC1A4 [PMID 11824937, 14502423, 14530974, 14722772]; SLC1A5 [PMID 14530974, 14722772]; SLC1A6 [PMID 14530974, 14722772]; SLC1A7 [PMID 14530974, 14722772]; SLC20A1 [PMID 8815811, 12750889, 12759754, 12811560, 14722772]; SLC22A5 [PMID 10747860, 10891391, 10930503, 11133652, 11325958, 12719981 and 2 more].
SLC4A8 catalyses a step that precedes the step catalysed by SLC23A1 [PMID 10471399, 10556483, 10556521, 10631088, 11396616, 14722772 and 3 more]; SLC24A2 [PMID 9478004, 10484410, 10662833, 11133997, 11294880, 12379639 and 2 more]; SLC24A3 [PMID 9478004, 10484410, 10662833, 11133997, 11294880, 12379639 and 2 more]; SLC25A20 [PMID 10823827, 14722772]; SLC26A1 [PMID 12759755, 14722772]; SLC26A11 [PMID 12759755, 14722772]; SLC26A2 [PMID 12759755, 14722772]; SLC26A3 [PMID 2594752, 3015590, 7506871, 7530501, 7683425, 7923606 and 15 more]; SLC26A4 [PMID 12759755, 14722772]; SLC26A7 [PMID 12759755, 14722772]; SLC26A9 [PMID 12759755, 14722772]; SLC27A2 [PMID 10479480, 12856180, 14722772, 15522816]; SLC27A3 [PMID 9878842, 12856180, 14722772, 15522816]; SLC27A4 [PMID 9878842, 12856180, 14722772, 15522816]; SLC27A5 [PMID 10479480, 12856180, 14722772, 15522816]; SLC28A2 [PMID 12856181, 14722772]; SLC28A3 [PMID 12856181, 14722772]; SLC34A2 [PMID 8815811, 12750889, 12759754, 12811560, 14722772]; SLC34A3 [PMID 8815811, 12750889, 12759754, 12811560, 14722772]; SLC38A1 [PMID 1348489, 1376926, 7534987, 8954799, 10391915, 10747860 and 10 more]; SLC38A2 [PMID 1348489, 7534987, 8954799, 10747860, 10891391, 10930503 and 8 more]; SLC38A3 [PMID 10823827, 12845534, 14722772, 18195088]; SLC38A4 [PMID 1348489, 1376926, 7534987, 8954799, 10391915, 10747860 and 10 more]; SLC38A5 [PMID 10823827, 12845534, 14722772, 18195088]; SLC3A1 [PMID 14722772, 14770310].
SLC4A8 catalyses a step that precedes the step catalysed by SLC3A2 [PMID 1348489, 1376926, 7534987, 8954799, 10391915, 10891391 and 10 more]; SLC4A1 [PMID 2594752, 3015590, 7506871, 7530501, 7683425, 7923606 and 16 more]; SLC4A2 [PMID 2594752, 3015590, 7506871, 7530501, 7683425, 7923606 and 13 more]; SLC4A7 [PMID 9235899, 9651366, 10347222, 10362779, 10545938, 10978526 and 7 more]; SLC4A9 [PMID 9235899, 9651366, 10347222, 10362779, 10545938, 10978526 and 7 more]; SLC5A1 [PMID 1372904, 2490366, 7537337, 7789985, 8063771, 8559252 and 11 more]; SLC5A10 [PMID 1372904, 1415574, 7537337, 7789985, 8282810, 11133510 and 4 more]; SLC5A11 [PMID 1372904, 7537337, 7789985, 12039040, 12133831, 12748858 and 2 more]; SLC5A12 [PMID 1372904, 1415574, 7537337, 7789985, 8282810, 11133510 and 4 more]; SLC5A2 [PMID 1372904, 1415574, 7537337, 7789985, 8282810, 11133510 and 4 more]; SLC5A3 [PMID 1372904, 1415574, 2490366, 7537337, 7789985, 8063771 and 15 more]; SLC5A5 [PMID 1372904, 2490366, 7537337, 7789985, 8063771, 8559252 and 9 more]; SLC5A7 [PMID 10362779, 11027560, 11068039, 11133997, 12675135, 14722772 and 2 more]; SLC5A9 [PMID 1372904, 1415574, 7537337, 7789985, 8282810, 11133510 and 5 more]; SLC6A1 [PMID 2387399, 7874447, 10362779, 10973981, 11133997, 12719981 and 3 more]; SLC6A11 [PMID 2387399, 7874447, 10362779, 10973981, 11133997, 12719981 and 3 more]; SLC6A12 [PMID 7589472, 10358010, 10362779, 11133997, 12719981, 14722772 and 1 more]; SLC6A13 [PMID 2387399, 7874447, 10362779, 10973981, 11133997, 12719981 and 3 more]; SLC6A14 [PMID 1348489, 1376926, 7534987, 8954799, 10362779, 10391915 and 19 more]; SLC6A2 [PMID 12719981, 14722772]; SLC6A20 [PMID 14722772, 15632147, 18195088, 18400692, 19184091, 19657969]; SLC6A3 [PMID 12719981, 14722772]; SLC6A4 [PMID 7681602, 10362779, 12719981, 14722772, 17506858, 17726476 and 1 more]; SLC6A5 [PMID 8183239, 9845349, 10362779, 12719981, 14722772, 16751771 and 2 more]; SLC6A6 [PMID 1324004, 2206910, 8010975, 10362779, 12719981, 14722772 and 5 more].
SLC4A8 catalyses a step that precedes the step catalysed by SLC6A7 [PMID 7651355, 10362779, 12719981, 14722772, 18319254]; SLC6A8 [PMID 12719981, 14722772]; SLC7A1 [PMID 1348489, 1376926, 7534987, 8954799, 10391915, 10747860 and 10 more]; SLC7A2 [PMID 1348489, 1376926, 7534987, 8954799, 10391915, 10747860 and 10 more]; SLC7A3 [PMID 1348489, 1376926, 7534987, 8954799, 10391915, 10747860 and 10 more]; SLC7A5 [PMID 14722772, 14770309, 14770310]; SLC7A6 [PMID 11546643, 14722772, 14770309, 14770310, 18195088]; SLC7A7 [PMID 11546643, 14722772, 14770310, 18195088]; SLC7A9 [PMID 11076394, 11076396, 12811560, 14579113, 14722772]; SLC8A2 [PMID 2484986, 11133997, 12406570, 14722772]; SLC9A1 [PMID 2536298, 2581505, 7631746, 7759094, 8199403, 8595899 and 4 more]; SLC9A2 [PMID 2536298, 2581505, 7631746, 7759094, 8199403, 8595899 and 4 more]; SLC9A3 [PMID 2536298, 2581505, 7631746, 7759094, 8199403, 8595899 and 4 more]; SLC9A4 [PMID 2536298, 2581505, 7631746, 7759094, 8199403, 8595899 and 4 more]; SLC9A7 [PMID 10362779, 11279194, 11940519, 14722772, 15522866, 18319254]; SLC9A8 [PMID 10362779, 11279194, 14722772, 15522866, 18319254]; SLCO1A2 [PMID 8787677, 9007731, 9334206, 12507753, 14722772]; SLCO1B1 [PMID 9007731, 9334206, 10358072, 12507753, 14722772]; SLCO1C1 [PMID 9007731, 9334206, 12507753, 14722772]; SLCO2A1 [PMID 8787677, 9334206, 12507753, 14722772]; SLCO2B1 [PMID 9007731, 9334206, 12507753, 14722772]; SLCO3A1 [PMID 8787677, 9007731, 9334206, 12507753, 14722772]; SLCO4A1 [PMID 8787677, 9007731, 9334206, 12507753, 14722772].
SLC4A8 controls transport of the chemical Sodium [PMID 14722772]; chloride [PMID 10362779, 11133997, 14722772, 18319254]; hydrogencarbonate [PMID 10362779, 11133997, 14722772, 18319254].